Enzyme: 3-hydroxybutyryl-CoA epimerase
EC 5.1.2.3
Class: Isomerases > Racemases and epimerases > Acting on hydroxy acids and derivatives
Systematic name: 3-hydroxybutanoyl-CoA 3-epimerase
Also called: 3-hydroxybutyryl coenzyme A epimerase; 3-hydroxyacyl-CoA epimerase

Reaction:
(S)-3-hydroxybutanoyl-CoA = (R)-3-hydroxybutanoyl-CoA

Reactions in KEGG:
(S)-3-Hydroxybutanoyl-CoA <=> (R)-3-Hydroxybutanoyl-CoA (R03276)

Substrates:
(S)-3-hydroxybutanoyl-CoA

Products:
(R)-3-hydroxybutanoyl-CoA

Pathways:
Fatty acid degradation (map00071)
Butanoate metabolism (map00650)
Metabolic pathways (map01100)

Orthologs:
3-hydroxyacyl-CoA dehydrogenase / enoyl-CoA hydratase / 3-hydroxybutyryl-CoA epimerase (fadJ, K01782): E. coli fadJ
3-hydroxyacyl-CoA dehydrogenase / enoyl-CoA hydratase / 3-hydroxybutyryl-CoA epimerase / enoyl-CoA isomerase (fadB, K01825): E. coli fadB

History:
EC 5.1.2.3 created 1961

References:
Stern JR et al. Enzymatic racemization of beta-hydroxybutyryl-S-CoA and the stereospecificity of enzymes of the fatty acid cycle. J Am Chem Soc 77:1073-1074 (1955)
WAKIL SJ. D(-)beta-Hydroxybutyryl CoA dehydrogenase. Biochim Biophys Acta 18:314-5 (1955) PMID:13276396
